Involvement of MACF1 in the Wnt/Beta-catenin signaling pathway
The role of microtubule actin cross-linking factor 1 (MACF1) in the Wnt signaling pathway. Hui-Jye Chen, et al. Genes Dev. 2006 Jul 15;20(14):1933-1945. PMC1522081, Figure 7

A model for the involvement of MACF1 in the Wnt/β-catenin signaling pathway. (A) Without Wnt, MACF1 (red) binds to a protein complex containing Axin (purple), APC (yellow), β-catenin (green), and GSK3β (light blue). There is no expression of the TCF (blue) controlled genes due to the degradation of β-catenin after phosphorylation by GSK3β. (B) Wnt activates its receptor frizzled and its coreceptor LRP-5/6. MACF1 is involved in the translocation of the complex containing Axin, β-catenin, and GSK3β but not APC from the cytosol to the cell membrane, where Axin and MACF1 bind to LRP-5/6. Subsequently, GSK3β is inactivated by phosphorylation, Axin is degraded, and β-catenin is released and enters the nucleus, where it can activate the Wnt-responsive genes.

Possible Homo sapiens genes, matched automatically to the figure's text: CAT, GSK3B, APC
